MNXR187789: 6-hydroxynicotinate reductase

Reaction: 2 H(+) (MNXM1) + 2 Reduced-ferredoxins (MNXM681091) + 6-hydroxynicotinate (MNXM773) = 1,4,5,6-tetrahydro-6-oxonicotinate (MNXM2168) + 2 Oxidized-ferredoxins (MNXM588581)
Mass and charge balanced.
Compounds:
- H(+) (MNXM1; mnx:PROTON), H, charge 1, SMILES [H+]
- Reduced-ferredoxins (MNXM681091; seedM:cpd28082), Fe2S2*8, charge 5, SMILES [*][*][Fe+2]1([*][*])S[Fe+3]([*][*])([*][*])S1
- 6-hydroxynicotinate (MNXM773; chebi:57664), C6H4NO3, charge -1, SMILES O=C([O-])C1=CC=C(O)N=C1
- 1,4,5,6-tetrahydro-6-oxonicotinate (MNXM2168; chebi:57777), C6H6NO3, charge -1, SMILES O=C1CCC(C(=O)[O-])=CN1
- Oxidized-ferredoxins (MNXM588581; seedM:cpd27757), Fe2S2*8, charge 6, SMILES [*][*][Fe+3]1([*][*])S[Fe+3]([*][*])([*][*])S1
EC numbers: 1.3.7.1 (6-hydroxynicotinate reductase)

The same reaction in each source database:
- ModelSEED rxn48060: 1,4,5,6-Tetrahydro-6-oxonicotinate + 2 Oxidized-ferredoxins = 2 H+ + 6-Hydroxynicotinate + 2 Reduced-ferredoxins
